# PhnF - Enterobacteriales

Organism: Enterobacteriales
Source: RegPrecise 3
Regulator type: Transcription factor
Regulation mode: repressor
Genomes: Yersinia pestis KIM (6 genes); Klebsiella pneumoniae subsp. pneumoniae MGH 78578 (10 genes); Citrobacter koseri ATCC BAA-895 (10 genes); Serratia proteamaculans 568 (11 genes); Enterobacter sp. 638 (11 genes); Escherichia coli str. K-12 substr. MG1655 (11 genes)
Most common sites: TTGTCTACACAT, TTATCTAGACCA, CTGTCCAGACAT, TTATCTAGACAT, TTATCCAGACAT

Regulated gene orthologs, most conserved first:
- phnF (Transcriptional regulator for phosphonate utilization, GntR family): 6 of 6 genomes (y0730, KPN_04500, CKO_03768, Spro_0522, Ent638_0306, b4102)
- phnG (Methylphosphonate degradation complex, carbon-phosphorus lyase subunit PhnG): 6 of 6 genomes (y0729, KPN_04499, CKO_03769, Spro_0521, Ent638_0305, b4101)
- phnH (Methylphosphonate degradation complex, carbon-phosphorus lyase subunit PhnH): 6 of 6 genomes (y0728, KPN_04498, CKO_03770, Spro_0520, Ent638_0304, b4100)
- phnI (Methylphosphonate degradation complex, carbon-phosphorus lyase subunit PhnI): 6 of 6 genomes (y0727, KPN_04497, CKO_03771, Spro_0519, Ent638_0303, b4099)
- phnJ (Methylphosphonate degradation complex, carbon-phosphorus lyase subunit PhnJ): 6 of 6 genomes (y0726, KPN_04496, CKO_03772, Spro_0518, Ent638_0302, b4098)
- phnK (Methylphosphonate degradation complex, carbon-phosphorus lyase subunit PhnK): 6 of 6 genomes (y0725, KPN_04495, CKO_03773, Spro_0517, Ent638_0301, b4097)
- phnL (Methylphosphonate degradation complex, carbon-phosphorus lyase subunit PhnL): 5 of 6 genomes (KPN_04494, CKO_03774, Spro_0516, Ent638_0300, b4096)
- phnM (Alpha-D-ribose-1-methylphosphonate-5-triphosphate hydrolase): 5 of 6 genomes (KPN_04493, CKO_03775, Spro_0515, Ent638_0299, b4095)
- phnN (Ribose 1,5-bisphosphokinase activity (phosphoribosyl diphosphate forming)): 5 of 6 genomes (KPN_04492, CKO_03776, Spro_0514, Ent638_0298, b4094)
- phnP (Phosphoribosyl 1,2-cyclic phosphodiesterase (EC 3.1.4.-)): 4 of 6 genomes (KPN_04491, Spro_0512, Ent638_0296, b4092)
- phnO (Aminoalkylphosphonic acid N-acetyltransferase): 4 of 6 genomes (CKO_03777, Spro_0513, Ent638_0297, b4093)

Biological process: Phosphonate utilization
Regulator family: GntR/Others
